Pathway figure: Lipid mediators of the arachidonic acid signaling cascade
Paper: Molecular mechanisms of acute inflammation: systemic responses and kidney-specific pathophysiology. Forough Chelangarimiyandoab, et al. Function (Oxf). 2026 Feb 1;7(1). PMC12790851, F2

Caption: Lipid mediators of the arachidonic acid signaling cascade. The enzymes lipoxygenases, cyclooxygenases, and cytochrome P450 epoxygenases can metabolize diverse fatty acids and fatty acid-containing lipids, and their preferred substrate is arachidonic acid. These enzymes and their downstream pathways enable the synthesis of a wide spectrum of lipid mediators, several of which possess biological activity. Lipid mediators participate in both autocrine and paracrine signaling and are thereby involved in various cellular functions, homeostasis, and inflammation. cPLA2α, phospholipase A2α; DHETs, dihydroxyeicosatrienoic acids; DiHETEs, dihydroxyeicosatetraenoic acids; EET, epoxyeicosatrienoic acids; HETEs, hydroxyeicosatetraenoic acids; KETEs, oxo-eicosatetraenoic acids; PG, prostaglandin; TX, thromboxane
